Pathway figure: TSC-mTOR pathway regulates macrophage polarization
Paper: The TSC-mTOR pathway regulates macrophage polarization. Vanessa Byles, et al. Nat Commun. 2013;4:2834-2834. PMC3876736, F6
Text mining of the figure suggests these Mus musculus genes: Stat6, Tsc2, Tsc1

Caption: Proposed model for how mTORC1 activity controls macrophage polarization. a. Physiological induction of the Akt-mTORC1 signaling loop by IL-4 stimulation (left) allows for transient, inducible activation of the pathway, and enables Akt to synergize with the JAK/STAT pathway for M2 polarization. mTORC1 activity is also regulated by nutrient availability (not shown here), so such wiring of the signaling pathway may allow calibration of M2 activation to metabolic status (left). In contrast, constitutive or aberrant mTORC1 activation corrupts this signaling pathway and modulation of macrophage activation by metabolic inputs (right). (Green = activation; Red = inhibition; Black = attenuated) b. Constitutive or aberrant activation of mTORC1 impairs the ability of macrophages to respond appropriately to polarizing stimuli. A critical mediator of this process is Akt, whose activity is downregulated by increased mTORC1 activity.
